WIPF3: pathway-derived functional interactions
Reactome functional interaction network. Organism: Homo sapiens.

WIPF3 is acted on by [catalysis] PTK2.
WIPF3 is functionally linked, without direction, to [same complex, shared input] ACTB, ACTG1, ACTR2, ACTR3, ARPC1A, ARPC1B, ARPC2, ARPC3, ARPC4, ARPC5, CDC42, GRB2, NCK1, NCKIPSD, WAS, WASL.